glucosinolate glucohydrolase
KEGG reaction R13786

Equation:
Glucosinolate + H2O <=> N-(Sulfonatooxy)alkanimidothioate + D-Glucose

Substrate-product pairs:
* Glucosinolate / N-(Sulfonatooxy)alkanimidothioate (RC00882)

Pathways:
* Glucosinolate metabolism (map00966)

Orthologs:
* myrosinase (K01237): Arabidopsis BGLU34, BGLU35, BGLU36, TGG2, TGG1, TGG3
